Relations of Homo sapiens Hydroxymephenytoin in Comparative Toxicogenomics Database, through Pathway Commons

Hydroxymephenytoin is produced from mephenytoin.